Text mining of the figure suggests these Homo sapiens genes: TFEB, MTOR, SIRT1, PINK1, CTSD
Text mining of the figure suggests these Mus musculus genes: Tfeb, Mtor, Sirt1, Pink1, Rab7, Ctsd

Caption: Summary of mitochondrial events and general autophagic events under ApoE4 intervention. (A) After excessive cellular stress, mitochondria begin to swell and fragment into healthy mitochondria for fusion, and pre-degraded mitochondria for mitophagy. damaged mitochondria induce PINK1/Parkin pathways and then participate in general autophagic flux. ApoE4 is directly or indirectly involved in mitochondrial events, including DRP1 pathways during fission; the MFNs pathways during fusion; and the PINK1/Parkin pathways during mitophagic induction. (B) After excessive cellular stress, the omegasome is initiated to form an elongated into a phagophore, which encloses the damaged mitochondria and becomes a mature autophagosome. Lysosomes recruit to autophagosome and fuse with it to form autolysosome, the ultimate area of mitochondrial degradation. ApoE4 intervenes autophagic initiation by the mTOR, TFEB, and SIRT1 pathways; compromises elongation by LC3, p62, and Rab5 pathways; blocks autophagosome-lysosome fusion by the Rab7, LAMP2, and LAMP1 pathways; damages lysosomal degradation by CTSD and V-ATPase pathway.
Paper: A Review of ApoE4 Interference Targeting Mitophagy Molecular Pathways for Alzheimer's Disease. Huiyi Chen, et al. Front Aging Neurosci. 2022;14:881239. PMC9166238, F1
Pathway figure: Review of ApoE4 Interference Targeting Mitophagy Molecular Pathways for Alzheimer's Disease
